uhrf1 (ZFIN:ZDB-GENE-040426-2039)
GO-CAM causal activity model. Organism: Danio rerio.

Annotated activities:
- uhrf1 acts causally upstream of or within inflammatory response [mutant phenotype: PMID 25730872]
- uhrf1 acts causally upstream of or within negative regulation of gene expression via chromosomal CpG island methylation [mutant phenotype: PMID 20395551, PMID 25730872]
- uhrf1 acts causally upstream of or within animal organ regeneration [mutant phenotype: PMID 17242348]
- uhrf1 acts causally upstream of or within liver development [genetic interaction: PMID 25564650]
- uhrf1 acts causally upstream of or within intestinal epithelial structure maintenance [genetic interaction: PMID 25730872]
- uhrf1 acts causally upstream of or within lens development in camera-type eye [mutant phenotype: PMID 15716491]